# PP121
Type: synthetic organic

Targets:
ABL proto-oncogene 1, non-receptor tyrosine kinase [ABL1] (inhibitor, inhibition; pIC50 7.7; human; PMID 18849971)
epidermal growth factor receptor [EGFR] (inhibitor, inhibition; pIC50 6.6; human; PMID 18849971)
HCK proto-oncogene, Src family tyrosine kinase [HCK] (inhibitor, inhibition; pIC50 8.1; human; PMID 18849971)
kinase insert domain receptor [KDR] (inhibitor, inhibition; pIC50 7.9; human; PMID 18849971)
mechanistic target of rapamycin kinase [MTOR] (inhibitor, inhibition; pIC50 8.0; human; PMID 18849971)
phosphatidylinositol-4,5-bisphosphate 3-kinase catalytic subunit alpha [PIK3CA] (inhibitor, inhibition; pIC50 7.3; human; PMID 18849971)
phosphatidylinositol-4,5-bisphosphate 3-kinase catalytic subunit beta [PIK3CB] (inhibitor, inhibition; pIC50 5.8; human; PMID 18849971)
phosphatidylinositol-4,5-bisphosphate 3-kinase catalytic subunit delta [PIK3CD] (inhibitor, inhibition; pIC50 6.8; human; PMID 18849971)
phosphatidylinositol-4,5-bisphosphate 3-kinase catalytic subunit gamma [PIK3CG] (inhibitor, inhibition; pIC50 6.0; human; PMID 18849971)
platelet derived growth factor receptor alpha [PDGFRA] (inhibitor, inhibition; pIC50 8.7; human; PMID 18849971)
protein kinase, DNA-activated, catalytic subunit [PRKDC] (inhibitor, inhibition; pIC50 7.2; human; PMID 18849971)
SRC proto-oncogene, non-receptor tyrosine kinase [SRC] (inhibitor, inhibition; pIC50 7.8; human; PMID 18849971)